Text mining of the figure suggests these Homo sapiens genes: SMAD5, SMAD1, LAMP2, LAMP1, BMP2, SMAD4, SMURF1, RUNX2, PINK1

Caption: Schematic of involvement of mitophagy in the transportation of amorphous calcium phosphate (ACP) precursors from the mitochondria to the extracellular matrix in stem cells with osteogenic potential. Calcium and phosphate ions are sequestered into the mitochondria matrices and accumulate as ACP granules. When ACP accumulation reaches a threshold, the mitochondria swell and lose membrane potential, resulting in PINK1 accumulation on their outer membrane. The latter recruits PARKIN from the cytosol to the damaged mitochondria. PARKIN ubiquitylates mitochondrial proteins and causes the ACP‐overloaded mitochondria to be engulfed by autophagosomes through p62 and LC3. The autophagosomes then fuse with lysosomes to become autolysosomes. Digestion of the dysfunctioned mitochondria by autolysosomal acidification releases the intramitochondrial ACP droplets, which coalesce into larger ACP granules within the autolysosomes. The coalesced ACP granules are subsequently transferred from the autolysosomes to the ECM via exocytosis. Infiltration of ACP into collagen fibrils results in intrafibrillar mineralization of the extracellular matrix. During this process, the BMP/Smad signaling pathway is activated to support the ACP transportation role of mitophagy in cell‐mediated osteogenesis. Abbreviations for pathway modification within the cytosol: solid black arrow: direct stimulatory modification; dashed black arrow: tentative stimulatory modification; dotted black arrow: joining of subunits and translocation; solid folding line with arrow: transcriptional stimulatory modification; solid line with right vertical bar: direct inhibitory modification. BMRR I and BMRR II: bone morphogenetic protein receptor I and II.
Paper: Contribution of Mitophagy to Cell‐Mediated Mineralization: Revisiting a 50‐Year‐Old Conundrum. Dan‐dan Pei, et al. Adv Sci (Weinh). 2018 Oct;5(10):1800873. PMC6193168, F5
Pathway figure: Involvement of mitophagy in the transportation of amorphous calcium phosphate (ACP) precursors from the mitochondria to the extracellular matrix in stem cells with osteogenic potential
